LRP8
Organism: Homo sapiens
Protein name: Low-density lipoprotein receptor-related protein 8

Ligands in cell-cell communication lists:
RELN (Reelin): listed by Baccin 2019 (via LIANA), CellChatDB v2, CellPhoneDB v5, CellTalkDB, Cellinker (via LIANA), ConnectomeDB2025, EMBRACE (via LIANA), ICELLNET v2, LIANA consensus, LRdb, NicheNet v1, NicheNet v2, OmniPath ligrecextra, Ramilowski 2015, connectomeDB2020, iTALK; RELN signalling; ecm-receptor; Signaling by Reelin; ligand-receptor; secreted ligand; literature supported; stimulation; PMID 14578885, 10571241, 12899622, 10571240, 12670700, 12167620, 23951306, 28446613, 21844191, 16504486, 28123028, 17548821
APOE (Apolipoprotein E): listed by Baccin 2019 (via LIANA), CellTalkDB, Cellinker (via LIANA), ConnectomeDB2025, EMBRACE (via LIANA), LIANA consensus, LRdb, NicheNet v1, NicheNet v2, OmniPath ligrecextra, Ramilowski 2015, connectomeDB2020, iTALK; secreted ligand; literature supported; stimulation; PMID 12950167, 12167620, 8626535, 16504486
LRPAP1 (Alpha-2-macroglobulin receptor-associated protein): listed by CellTalkDB, Cellinker (via LIANA), EMBRACE (via LIANA), ICELLNET v2, LIANA consensus, LRdb, NicheNet v1, OmniPath ligrecextra, Ramilowski 2015, connectomeDB2020, iTALK; plasma membrane ligand; literature supported; predicted; PMID 10571241, 12899622, 10231386, 20223215, 33961781, 16101684
APOB (Apolipoprotein B-100): listed by CellTalkDB, EMBRACE (via LIANA), LIANA consensus, LRdb, NicheNet v1, NicheNet v2, OmniPath ligrecextra, Ramilowski 2015, iTALK; putative; predicted; PMID 32196115
SPON1 (Spondin-1): listed by ConnectomeDB2025, LIANA consensus, NicheNet v2, connectomeDB2020; secreted ligand; inferred from the human pair; PMID 21488757
PCSK9 (Proprotein convertase subtilisin/kexin type 9): listed by Cellinker (via LIANA), LIANA consensus, NicheNet v2
CEACAM5 (Cell adhesion molecule CEACAM5): listed by Cellinker (via LIANA), NicheNet v2
AGRN (Agrin): listed by NicheNet v1; predicted
APOA1 (Apolipoprotein A-I): listed by NicheNet v1; predicted
CD99 (CD99 antigen): listed by NicheNet v1; predicted
CLU (Clusterin): listed by ConnectomeDB2025; inferred from the human pair; PMID 24381170
DSC2 (Desmocollin-2): listed by NicheNet v1; predicted
DSG2 (Desmoglein-2): listed by NicheNet v1; predicted
EFNB1 (Ephrin-B1): listed by NicheNet v1; predicted
EFNB2 (Ephrin-B2): listed by NicheNet v1; predicted
EFNB3 (Ephrin-B3): listed by NicheNet v1; predicted
HSPG2 (Basement membrane-specific heparan sulfate proteoglycan core protein): listed by NicheNet v1; predicted
JAG2 (Protein jagged-2): listed by NicheNet v1; predicted
NCSTN (Nicastrin): listed by Cellinker (via LIANA)
PCDH7 (Protocadherin-7): listed by NicheNet v1; predicted
SELENOP (Selenoprotein P): listed by ConnectomeDB2025; PMID 37435859